Pathway figure: Activated BMK1 MAPK cascade promotes cell cycle progression of tumor cells induced by mitogens and/or oncogenic signals
Paper: Targeting the BMK1 MAP Kinase Pathway in Cancer Therapy. Qingkai Yang, et al. Clin Cancer Res. ;17(11):3527-3532. PMC3107913, F1

Caption: The activated BMK1 MAPK cascade promotes cell cycle progression of tumor cells induced by mitogens and/or oncogenic signals. The BMK1 pathway is activated by mitogens and oncogenic signals through a three-level kinase cascade (MEKK2 or MEKK3/MEK5/BMK1). Subsequently, activated BMK1 phosphorylates and suppresses the activity of its downstream effector PML thereby promoting the S phase entry of tumor cells. Some tumor cells upregulate BMK1 activity by overexpression of MEK5, which consequently augments their metastatic and chemo-resistant potentials. In mitotic tumor cells, it was reported that CDK is involved in phosphorylating and regulating BMK1 in a MEK5-independent manner. PML-NB: PML-Nuclear Body.
